Reaction: 2 PMF [side 1] + nitrite [side 2] + menaquinone-7 [side 2] + H2O [side 2] = 2 PMF [side 2] + menaquinol-7 [side 2] + nitrate [side 2]
Mass and charge balanced. Transport between compartments.
Compounds:
- PMF (MNXM01; mnx:PMF), H, charge 1, SMILES [H+]
- nitrite (MNXM107; chebi:16301), NO2, charge -1, SMILES O=N[O-]
- menaquinone-7 (MNXM12236; chebi:44245), C46H64O2, charge 0, SMILES CC(C)=CCC/C(C)=C/CC/C(C)=C/CC/C(C)=C/CC/C(C)=C/CC/C(C)=C/CC/C(C)=C/CC1=C(C)C(=O)C2=CC=CC=C2C1=O
- H2O (WATER; mnx:WATER), H2O, charge 0, SMILES [H]O[H]
- menaquinol-7 (MNXM12233; chebi:64834), C46H66O2, charge 0, SMILES CC(C)=CCC/C(C)=C/CC/C(C)=C/CC/C(C)=C/CC/C(C)=C/CC/C(C)=C/CC/C(C)=C/CC1=C(C)C(O)=C2C=CC=CC2=C1O
- nitrate (MNXM732398; chebi:17632), NO3, charge -1, SMILES O=[N+]([O-])[O-]

The same reaction in each source database:
- BiGG: H2O H2O [cytosol] + Nitrite [cytosol] + 2 H+ [extracellular] + Menaquinone 7 C46H64O2 [cytosol] = 2 H+ [cytosol] + Nitrate [cytosol] + Menaquinol 7 C46H66O2 [cytosol]

Names: Nitrate reductase

Source identifiers: BiGG NTR3B
MetaNetX MNXR102059
